Il18 (MGI:MGI:107936)
Organism: Mus musculus
Type: Gene Ontology causal activity model

Annotated activities:
- Il18 has cytokine activity; occurs in natural killer cell [PMID 11894098]
- Il18 acts causally upstream of or within cell population proliferation (occurs in splenocyte) [PMID 15843532]
- Il18 acts causally upstream of or within natural killer cell mediated cytotoxicity [PMID 15843532]
- Il18 acts causally upstream of or within interleukin-18-mediated signaling pathway [PMID 15843532]
- Il18 acts causally upstream of or within positive regulation of type II interferon production [PMID 10227969, PMID 11894097, PMID 11894098, PMID 15843532]
- Il18 acts causally upstream of or within neutrophil activation [PMID 15843532]
- Il18 acts causally upstream of or within immune response [PMID 12048345]
- Il18 acts causally upstream of or within inflammatory response [PMID 23132931]
- Il18 acts causally upstream of or within natural killer cell activation [PMID 10227969]
- Il18 acts causally upstream of or within T-helper 1 cell cytokine production [PMID 15843532]
- Il18 acts causally upstream of or within positive regulation of gene expression (input Ifng) [PMID 19666510]
- Il18 acts causally upstream of or within negative regulation of myoblast differentiation [PMID 23844157]
- Il18 acts causally upstream of or within interleukin-6 production (occurs in neutrophil) [PMID 15843532]
- Il18 has receptor ligand activity; part of positive regulation of non-canonical NF-kappaB signal transduction [PMID 10227969]
Other statements:
- Il18 (located in extracellular region) [PMID 15220916]